Organophosphates
Anopheles gambiae, Comparative Toxicogenomics Database, MeSH D010755

Interactions in context:
- ACE1 gene mutant form results in decreased susceptibility to Organophosphates (PMID 17915512)
